MNXR187692: reaction in the MetaNetX namespace

Reaction: beta-1-4-Galactan (MNXM744335) = H2O (WATER)
Not balanced or not checked.
EC numbers: 3.2.1.M19

The same reaction in each source database:
- ModelSEED rxn47889: H2O = beta-1-4-Galactan
